Drug: Metipranolol (USAN/INN)
KEGG drug D02374

Properties
* Formula: C17H27NO4
* Exact mass: 309.1940
* Mol weight: 309.40

Efficacy
* Antiglaucoma, Antihypertensive, beta-Adrenergic receptor antagonist

Diseases
* Open-angle glaucoma

Targets
* ADRB

Pathways of the targets
* Calcium signaling pathway (hsa04020)
* Neuroactive ligand-receptor interaction (hsa04080)

Class
* Cardiovascular agent
* DG01466  Adrenergic receptor antagonist
* DG01464  beta-Adrenergic receptor antagonist (Beta blocker)
* Ophthalmic agent
* DG03201  Intraocular pressure lowering agent

Classification
* Anatomical Therapeutic Chemical (ATC) classification > S SENSORY ORGANS > S01 OPHTHALMOLOGICALS > S01E ANTIGLAUCOMA PREPARATIONS AND MIOTICS > S01ED Beta blocking agents > S01ED04 Metipranolol
* Drug groups > Cardiovascular agent > DG01466  Adrenergic receptor antagonist > DG01464  beta-Adrenergic receptor antagonist (Beta blocker) > DG01137  Metipranolol
* Drug groups > Ophthalmic agent > DG03201  Intraocular pressure lowering agent > DG01137  Metipranolol
* Target-based classification of drugs > G Protein-coupled receptors > Rhodopsin family > Adrenaline > ADRB

Comment
* Propranolol derivative
* Same as: C07915
* ATC code: S01ED04
* Chemical structure group: DG01137

Cross-references
* CAS: 22664-55-7
* PubChem: 7849433
* LigandBox: D02374
* NIKKAJI: J11.486C
